Pathway: L-arginine biosynthesis
Organism: Desulforapulum autotrophicum (strain ATCC 43914 / DSM 3382 / VKM B-1955 / HRM2) (Desulfobacterium autotrophicum)

Class: Amino-acid biosynthesis

Sub-pathway: N(2)-acetyl-L-ornithine from L-glutamate
Step 3 of 4: N-acetyl-gamma-glutamyl-phosphate reductase, gene argC (HRM2_26630), UniProt C0QI21, EC 1.2.1.38
  N-acetyl-L-glutamate 5-semialdehyde + phosphate + NADP(+) = N-acetyl-L-glutamyl 5-phosphate + NADPH + H(+) [RHEA:21588]
  Location: Cytoplasm
  Function: Catalyzes the NADPH-dependent reduction of N-acetyl-5-glutamyl phosphate to yield N-acetyl-L-glutamate 5-semialdehyde.
  Evidence for the pathway: by sequence model
